RPS5
Organism: Homo sapiens

Complexes listed under this subunit:
- HT_DM_Cluster97: CLGN, CANX, MAP2K3, RPS5, SARS1, MAP2K6, NOMO3, NOMO1, NOMO2, SARS2 [Compleat; PMID 22036573]